Possible Homo sapiens genes, matched automatically to the figure's text: PLTP, MMP1, UCP1, ADA, ILK, UBC

Caption: Effects of 2A-DNT on transcript expression, protein expression and nuclear signaling mapped onto the Kyoto Encyclopedia of Genes and Genomes (KEGG) peroxisome proliferator-activated receptor (PPAR) pathway
Paper: Systems toxicology identifies mechanistic impacts of 2-amino-4,6-dinitrotoluene (2A-DNT) exposure in Northern Bobwhite. Kurt A. Gust, et al. BMC Genomics. 2015;16(1):587. PMC4545821, Fig. 5
Pathway figure: 2A-DNT on transcript expression, protein expression and nuclear signaling mapped onto the Kyoto Encyclopedia of Genes and Genomes (KEGG) peroxisome proliferator-activated receptor (PPAR) pathway
